FQF (cpd35368) in ModelSEED biochemistry

formula C21H18N4O2, charge 0, mass 358.399; SMILES C[C@@H]1NC(=O)[C@@H](Cc2c[nH]c3ccccc23)n2c1nc1ccccc1c2=O; InChIKey SUVZUTHVKIBYOH-KPZWWZAWSA-N

Synonyms: fumiquinazoline F

MetaCyc CPD-16968

Formed in:
- 3 ATP + L-Alanine + L-Tryptophan + Anthranilate => H2O + 3 PPi + 3 AMP + 2 H+ + FQF (rxn45375)
Consumed in:
- O2 + H+ + NADH-P-OR-NOP + FQF <=> H2O + NAD-P-OR-NOP + fumiquinazoline F-indoline-3'-ol (rxn43904)
- 2 O2 + 3 Reduced flavin + FQF <=> 2 H2O + 3 H+ + 3 Flavin + FQF-indoline-2',3'-diol (rxn46708)